Reaction: an_acid + NAD(P)H = an_aldehyde + NAD(P) + H2O
Not balanced or not checked.
Compounds:
- an_acid (MNXM491487; seedM:cpd29638)
- NAD(P)H (MNXM588019; seedM:cpd29416)
- an_aldehyde (MNXM491488; seedM:cpd29639), CHO*, charge 0, SMILES [*]C([H])=O
- NAD(P) (MNXM588018; seedM:cpd29415)
- H2O (WATER; mnx:WATER), H2O, charge 0, SMILES [H]O[H]

The same reaction in each source database:
- ModelSEED: H2O + NAD(P) + an_aldehyde = NAD(P)H + an_acid

Names: Aldehyde dehydrogenase (NAD(P)+); ALDEHYDE DEHYDROGENASE 8A1 ISOFORM 1; ALDEHYDE-DEHYDROGENASE-(NAD(P)+)-RXN.c; aldehyde dehydrogenase [NAD(P)(+)]
EC numbers: 1.2.1.5 (aldehyde dehydrogenase [NAD(P)(+)])
Source identifiers: ModelSEED rxn27701
MetaNetX MNXR178103
